EC 2.7.1.11: 6-phosphofructokinase (BRENDA) (part 3 of 15)
Reaction: ATP + D-fructose 6-phosphate = ADP + D-fructose 1,6-bisphosphate

Substrates and products (continued):
- ATP + D-fructose 6-phosphate -> ADP + D-fructose 1,6-bisphosphate; further papers [Nwagwu 1985, Cronin 1985, Starling 1982, Hofer 1982, Kamemoto 1986, Kamemoto 1987, Leite 1988, Wegener 1986, Ui 1982, Storey 1982, Harris 1982, Hofmann 1982, Marschke 1982, Fordyce 1982, Gottschalk 1982, Kemp 1975a, Kemp 1975b, Stellwagen 1975, Carpenter 1987, McCune 1989, Kasten 1983, Khoja 1983, Brand 1986, Su 1992, Krause 1990]
- ATP + D-fructose 6-phosphate -> ADP + D-fructose 1,6-bisphosphate; further papers [Brooks 1990, Brooks 1988, Beinhauer 1987, Habison 1983, Welch 1981, Sapico 1969, Uyeda 1975, Massey 1975, Layzer 1975, Deville-Bonne 1990, Zheng 1992, Kruger 1989, Shirakihara 1988, Rypniewski 1989, Simon 1981, Baumann 1975, Zhu 1995, Durante 1995, Estevez 1997, Turner 2003, Nicolau 2000, Andersen 2001, Banerjee 1986, Zancan 2007, Simpfendoerfer 2006]
- ATP + D-fructose 6-phosphate -> ADP + D-fructose 1,6-bisphosphate; further papers [Winkler 2007, Richard 2007, Marinho-Carvalho 2009, Nakamura 2010, Mediavilla 2008, Capuder 2009, Russell 2009, Garcia 2009, Rivas-Pardo 2011, Brueser 2012a, Martinez-Costa 2012, Mosser 2012, Walker 2012, Jenkins 2011, Cabrera 2011, Brueser 2012b, Russell 2010, Banaszak 2011, Phong 2013, Ronimus 2001, Yu 1994, Kloos 2015, McGresham 2014, Le 2017, Cota-Ruiz 2016]
- ATP + D-fructose 6-phosphate -> ADP + D-fructose 1,6-bisphosphate; further papers [Bhise 2020, Lee 2020, Koendjbiharie 2020, Webb 2017, Kanai 2019c, Zhang 2016]
- ATP + D-fructose 6-phosphate -> ADP + D-fructose 1,6-bisphosphate (absolutely specific for fructose 6-phosphate); Amycolatopsis methanolica [Alves 2001]
- ATP + D-fructose 6-phosphate -> ADP + D-fructose 1,6-bisphosphate (best phosphoryl donors and acceptors of PFK1 and PFK2); Escherichia coli [Kotlarz 1982]
- ATP + D-fructose 6-phosphate -> ADP + D-fructose 1,6-bisphosphate (engineering to increase antibiotic production); Streptomyces coelicolor [Borodina 2008]
- ATP + D-fructose 6-phosphate -> ADP + D-fructose 1,6-bisphosphate (fructose 6-phosphate shows cooperativity); Komagataella pastoris [Kirchberger 2002]
- ATP + D-fructose 6-phosphate -> ADP + D-fructose 1,6-bisphosphate (fructose 6-phosphate shows negative cooperativity at low concentrations and positive cooperativity at high concentrations); Citrus x paradisi [Van Praag 1999]
- ATP + D-fructose 6-phosphate -> ADP + D-fructose 1,6-bisphosphate (high cooperativity with respect to fructose 6-phosphate); Rhodotorula glutinis [Zeidan 1981]
- ATP + D-fructose 6-phosphate -> ADP + D-fructose 1,6-bisphosphate (improved antibiotic production by deletion of PFKA2, involvement of PFKA2 in determining the carbon flux distribution); Streptomyces coelicolor [Borodina 2008]
- ATP + D-fructose 6-phosphate -> ADP + D-fructose 1,6-bisphosphate (negative and positive cooperative kinetics at low fructose 6-phosphate concentrations); Trypanosoma cruzi [Aguilar 1986]
- ATP + D-fructose 6-phosphate -> ADP + D-fructose 1,6-bisphosphate (no activity with diphosphate as phosphate donor); Cucumis sativus [Cawood 1988b]
- ATP + D-fructose 6-phosphate -> ADP + D-fructose 1,6-bisphosphate (no activity with glucose 6-phosphate); Musa acuminata, Escherichia coli [Surendranathan 1990, Kotlarz 1982]
- ATP + D-fructose 6-phosphate -> ADP + D-fructose 1,6-bisphosphate (no activity with hexitol 6-phosphates); Escherichia coli [Kemerer 1975]
- ATP + D-fructose 6-phosphate -> ADP + D-fructose 1,6-bisphosphate (no cooperativity with respect to fructose 6-phosphate); Kluyveromyces lactis [Bar 1997]
- ATP + D-fructose 6-phosphate -> ADP + D-fructose 1,6-bisphosphate (poor substrates are fructose 1-phosphate, glucose 1-phosphate and sedoheptulose 7-phosphate); Gallus gallus, Lactiplantibacillus plantarum, Mus musculus, Thermus thermophilus, Escherichia coli, Homo sapiens, Rattus norvegicus, Saccharomyces cerevisiae, Bos taurus, Oryctolagus cuniculus, Neurospora crassa, Ovis aries, Pisum sativum, Zea mays, Klebsiella aerogenes, Dictyostelium discoideum, Lacticaseibacillus casei, Clostridium pasteurianum, Daucus carota, Glutamicibacter nicotianae, Fasciola hepatica, Arthrobacter crystallopoietes, Brassica oleracea var. gemmifera [Bloxham 1973]
- ATP + D-fructose 6-phosphate -> ADP + D-fructose 1,6-bisphosphate (purine NTPs preferred); Brassica oleracea var. gemmifera [Bloxham 1973]
- ATP + D-fructose 6-phosphate -> ADP + D-fructose 1,6-bisphosphate (reducing fructose 6-phosphate concentration results in dissociation and inactivation); Rhodotorula glutinis [Zeidan 1981]
- ATP + D-fructose 6-phosphate -> ADP + D-fructose 1,6-bisphosphate (sigmoid response to fructose 6-phosphate concentration); Mus musculus [Gunasekera 1999]
- ATP + D-fructose 6-phosphate -> ADP + D-fructose 1,6-bisphosphate (sigmoidal kinetics with fructose 6-phosphate); Schizosaccharomyces pombe, Schizosaccharomyces pombe CBS1057 [Reuter 2000]
- ATP + D-fructose 6-phosphate -> ADP + D-fructose 1,6-bisphosphate (the enzyme shows an extremely high degree of cooperative binding, resulting in a virtual on/off switch for substrate concentrations near its K1/2 value); Pseudoclostridium thermosuccinogenes [Koendjbiharie 2020]
- ATP + D-fructose 6-phosphate -> ADP + D-fructose 1,6-bisphosphate (the enzyme shows cooperative binding for fructose-6-phosphate and non-cooperative binding for ATP. Pfk1 undergoes a large conformational change upon Mg-ATP binding); Saccharomyces cerevisiae [Barcena 2007]
- ATP + D-fructose 6-phosphate -> ADP + D-fructose 1,6-bisphosphate (the enzyme shows strictly high specificity for its phosphoryl donor. ADP, AMP, GDP, and PPi could not substitute for ATP); Sporolactobacillus inulinus, Sporolactobacillus inulinus Y2-8 [Zheng 2017]
- ATP + D-fructose 6-phosphate -> ADP + D-fructose 1,6-bisphosphate (transfers gamma-phosphate of ATP to C-1-hydroxyl of D-(-)fructose 6-phosphate, highly specific for sugar substrate); Triticum aestivum, Musa acuminata [Mahajan 1992, Surendranathan 1990]
- ATP + D-fructose 6-phosphate <=> ADP + D-fructose 1,6-bisphosphate; Thermotoga maritima, Trypanosoma cruzi, Trypanosoma brucei brucei, Leishmania infantum, Trypanosoma cruzi CL Brener [Ding 2001, Fernandes 2019]
- ATP + D-fructose 6-phosphate <=> ADP + D-fructose 1,6-bisphosphate (20% phosphofructokinase activity is observed in the presence of 2 mM ATP compared to 100% in the presence of equimolar ADP); Thermococcus kodakarensis [Shakir 2020]
- ATP + D-fructose 6-phosphate <=> ADP + D-fructose 1,6-bisphosphate (35fold lower reverse reaction velocity); Geobacillus stearothermophilus [Byrnes 1994]
- ATP + D-fructose 6-phosphate <=> ADP + D-fructose 1,6-bisphosphate (all three human PFK isoforms can catalyse the reverse reaction in vitro); Homo sapiens [Fernandes 2019]
- ATP + D-fructose 6-phosphate <=> ADP + D-fructose 1,6-bisphosphate (reversible reaction in vitro); Thermotoga maritima [Hansen 2002]
- ATP + D-fructose 6-phosphate <=> ADP + D-fructose 1,6-bisphosphate (reversible reaction in vivo, but not in vivo, very low activity with acetyl phosphate, UDP and GDP as phosphoryl donors, enzyme is not regulated allosterically); Desulfurococcus amylolyticus [Hansen 2000]
- ATP + D-fructose 6-phosphate <=> ADP + D-fructose 1,6-bisphosphate (specific for fructose 6-phosphate, very low activity with UTP and CTP); Thermotoga maritima [Hansen 2002]
- ATP + D-tagatose 6-phosphate -> ADP + ? (poor substrate for isoenzyme PFK2); Escherichia coli [Kotlarz 1982]
- ATP + fructose -> ADP + fructose 1-phosphate; Aeropyrum pernix [Hansen 2001]
- ATP + fructose 1-phosphate -> ADP + fructose 1,6-bisphosphate; Escherichia coli [Bloxham 1973]
- ATP + fructose 1-phosphate -> ADP + fructose 1,6-bisphosphate (5% of activity with D-fructose 6-phosphate); Oryctolagus cuniculus [Bloxham 1973]
- ATP + fructose 1-phosphate -> ADP + fructose 1,6-bisphosphate (60fold lower kcat than with fructose 6-phosphate); Escherichia coli [Wang 2001]
- ATP + glucose 6-phosphate -> ADP + glucose 1,6-bisphosphate; Aeropyrum pernix [Hansen 2001]
- ATP + ribose -> ADP + ribose 1-phosphate; Aeropyrum pernix [Hansen 2001]
- ATP + ribose 5-phosphate -> ADP + ribose 1,5-bisphosphate; Aeropyrum pernix [Hansen 2001]
- ATP + sedoheptulose 7-phosphate -> ADP + sedoheptulose 1,7-bisphosphate; Escherichia coli, Escherichia coli BW25113 [Koendjbiharie 2020]
- CTP + D-fructose 6-phosphate -> CDP + D-fructose 1,6-bisphosphate; Escherichia coli, Saccharomyces cerevisiae, Oryctolagus cuniculus, Clostridium pasteurianum, Cyprinus carpio, Oncorhynchus mykiss, Anguilla anguilla, Cucumis sativus, Spinacia oleracea, Geobacillus stearothermophilus, Musa acuminata [Bloxham 1973, Nagashima 1989, Cawood 1988b, Hausler 1989b, Byrnes 1994, Uyeda 1975, Turner 2003, Wang 1999]
- CTP + D-fructose 6-phosphate -> CDP + D-fructose 1,6-bisphosphate (13% of activity with ATP); Thermotoga maritima [Ding 2001]
- CTP + D-fructose 6-phosphate -> CDP + D-fructose 1,6-bisphosphate (20.6% of the activity with ATP); Aeropyrum pernix, Aeropyrum pernix DSM 11879 [Ronimus 2001]
- CTP + D-fructose 6-phosphate -> CDP + D-fructose 1,6-bisphosphate (55% of activity with ATP); Desulfurococcus amylolyticus [Hansen 2000]
- CTP + D-fructose 6-phosphate -> CDP + D-fructose 1,6-bisphosphate (ITP, GTP or UTP as phosphoryl donors); Escherichia coli [Kotlarz 1982]
- CTP + D-fructose 6-phosphate -> CDP + D-fructose 1,6-bisphosphate (as effective as ATP); Musa acuminata [Surendranathan 1990]
- CTP + D-fructose 6-phosphate -> CDP + D-fructose 1,6-bisphosphate (less effective than ATP); Solanum lycopersicum, Escherichia coli [Isaac 1986, Kotlarz 1982]
- CTP + D-fructose 6-phosphate -> CDP + D-fructose 1,6-bisphosphate (phosphorylation at 28% the rate of ATP); Oceanimonas doudoroffii, Oceanimonas doudoroffii M1 [Baumann 1975]
- CTP + D-fructose 6-phosphate -> CDP + D-fructose 1,6-bisphosphate (purine NTPs preferred); Brassica oleracea var. gemmifera [Bloxham 1973]
- dATP + D-fructose 6-phosphate -> dADP + D-fructose 1,6-bisphosphate; Escherichia coli [Bloxham 1973]
- dATP + D-fructose 6-phosphate -> dADP + D-fructose 1,6-bisphosphate (as good as ATP); Escherichia coli [Kotlarz 1982, Kemerer 1975]
- gamma-thio-ATP + fructose 6-phosphate -> ADP + fructose 1-thio-phosphate-6-phosphate (3000fold lower kcat than with ATP); Escherichia coli [Wang 2001]
- GTP + D-fructose 6-phosphate -> GDP + D-fructose 1,6-bisphosphate; Escherichia coli, Saccharomyces cerevisiae, Oryctolagus cuniculus, Clostridium pasteurianum, Cucumis sativus, Spinacia oleracea, Aspergillus niger, Aspergillus niger B60, Geobacillus stearothermophilus, Desulfurococcus amylolyticus, Musa acuminata, Pseudoclostridium thermosuccinogenes [Bloxham 1973, Cawood 1988b, Hausler 1989b, Habison 1983, Byrnes 1994, Uyeda 1975, Hansen 2000, Turner 2003, Wang 1999, Koendjbiharie 2020]
- GTP + D-fructose 6-phosphate -> GDP + D-fructose 1,6-bisphosphate (100% of activity with ATP); Amycolatopsis methanolica [Alves 2001]
- GTP + D-fructose 6-phosphate -> GDP + D-fructose 1,6-bisphosphate (42% of activity with ATP); Thermotoga maritima [Ding 2001]
- GTP + D-fructose 6-phosphate -> GDP + D-fructose 1,6-bisphosphate (64% of activity of ATP); Thermotoga maritima [Hansen 2002]
- GTP + D-fructose 6-phosphate -> GDP + D-fructose 1,6-bisphosphate (76% of activity with ATP); Aeropyrum pernix [Hansen 2001]
- GTP + D-fructose 6-phosphate -> GDP + D-fructose 1,6-bisphosphate (84.1% of the activity with ATP); Aeropyrum pernix, Aeropyrum pernix DSM 11879 [Ronimus 2001]
- GTP + D-fructose 6-phosphate -> GDP + D-fructose 1,6-bisphosphate (almost as effective as ATP); Solanum lycopersicum, Musa acuminata [Isaac 1986, Surendranathan 1990]
- GTP + D-fructose 6-phosphate -> GDP + D-fructose 1,6-bisphosphate (less effective than ATP or ITP, better than UTP or CTP); Escherichia coli [Kotlarz 1982]
- GTP + D-fructose 6-phosphate -> GDP + D-fructose 1,6-bisphosphate (phosphorylation at 35% the rate of ATP); Oceanimonas doudoroffii, Oceanimonas doudoroffii M1 [Baumann 1975]
- GTP + D-fructose 6-phosphate -> GDP + D-fructose 1,6-bisphosphate (purine NTPs preferred); Brassica oleracea var. gemmifera [Bloxham 1973]
- ITP + D-fructose 6-phosphate -> IDP + D-fructose 1,6-bisphosphate; Escherichia coli, Saccharomyces cerevisiae, Oryctolagus cuniculus, Clostridium pasteurianum, Cyprinus carpio, Oncorhynchus mykiss, Anguilla anguilla, Cucumis sativus, Spinacia oleracea, Musa acuminata [Bloxham 1973, Nagashima 1989, Cawood 1988b, Hausler 1989b, Uyeda 1975, Turner 2003, Wang 1999]
- ITP + D-fructose 6-phosphate -> IDP + D-fructose 1,6-bisphosphate (130% of activity with ATP); Desulfurococcus amylolyticus [Hansen 2000]
- ITP + D-fructose 6-phosphate -> IDP + D-fructose 1,6-bisphosphate (38% of activity with ATP); Thermotoga maritima [Hansen 2002]
- ITP + D-fructose 6-phosphate -> IDP + D-fructose 1,6-bisphosphate (76% of activity with ATP); Aeropyrum pernix [Hansen 2001]
- ITP + D-fructose 6-phosphate -> IDP + D-fructose 1,6-bisphosphate (better than GTP, UTP or CTP); Escherichia coli [Kotlarz 1982]
- ITP + D-fructose 6-phosphate -> IDP + D-fructose 1,6-bisphosphate (less effective than ATP); Solanum lycopersicum, Escherichia coli [Isaac 1986, Kotlarz 1982]
- ITP + D-fructose 6-phosphate -> IDP + D-fructose 1,6-bisphosphate (phosphorylation at 71% the rate of ATP); Oceanimonas doudoroffii, Oceanimonas doudoroffii M1 [Baumann 1975]
- ITP + D-fructose 6-phosphate -> IDP + D-fructose 1,6-bisphosphate (purine NTPs preferred); Brassica oleracea var. gemmifera [Bloxham 1973]
- TTP + D-fructose 6-phosphate -> TDP + D-fructose 1,6-bisphosphate (10% of activity with ATP); Thermotoga maritima [Ding 2001]
- TTP + D-fructose 6-phosphate -> TDP + D-fructose 1,6-bisphosphate (purine NTPs preferred); Escherichia coli, Brassica oleracea var. gemmifera [Bloxham 1973]
- UTP + D-fructose 6-phosphate -> UDP + D-fructose 1,6-bisphosphate; Escherichia coli, Saccharomyces cerevisiae, Oryctolagus cuniculus, Clostridium pasteurianum, Cyprinus carpio, Oncorhynchus mykiss, Anguilla anguilla, Cucumis sativus, Spinacia oleracea, Geobacillus stearothermophilus, Desulfurococcus amylolyticus, Musa acuminata, Canis lupus familiaris [Bloxham 1973, Nagashima 1989, Cawood 1988b, Hausler 1989b, Byrnes 1994, Uyeda 1975, Hansen 2000, Turner 2003, Wang 1999, Kanai 2019a]
- UTP + D-fructose 6-phosphate -> UDP + D-fructose 1,6-bisphosphate (14% of activity with ATP); Thermotoga maritima [Ding 2001]

References:
[Bloxham 1973] Bloxham, D.P.; Lardy, H.A. Phosphofructokinase (1973), The Enzymes, 3rd Ed. (Boyer, P. D. , ed. ), 8, 239-278.
[Mahajan 1992] Mahajan, R.; Singh, R. Properties of ATP-dependent phosphofructokinase from endosperm of developing wheat (Triticum aestivum L.) grains (1992), J. Plant Biochem. Biotechnol., 1, 45-48.
[Nagashima 1989] Nagashima, K.; Nakagawa, T.; Nagayama, F. Properties of phosphofructokinase from carp, eel and rainbow trout liver (1989), Nippon Suisan Gakkaishi, 55, 897-903.
[Aguilar 1986] Aguilar, Z.; Urbina, J.A. The phosphofructokinase of Trypanosoma (Schizotrypanum) cruzi: purification and kinetic mechanism (1986), Mol. Biochem. Parasitol., 21, 103-111.
[Isaac 1986] Isaac, J.E.; Rhodes, M.J.C. Phosphofructokinase from Lycopersicon esculentum fruits-I. Kinetic properties in relation to its substrates (1986), Phytochemistry, 25, 339-343.
[Surendranathan 1990] Surendranathan, K.K.; Iyer, M.G.; Nair, P.M. Characterization of a monomeric phosphofructokinase from banana-role of magnesium on its regulation (1990), Plant Sci., 72, 27-35.
[Cawood 1988b] Cawood, M.E.; Botha, F.C.; Small, J.G.C. Properties of the phosphofructokinase isoenzymes from germinating cucumber seeds (1988), J. Plant Physiol., 132, 204-209.
[Hausler 1989b] Hausler, R.E.; Holtum, J.A.M.; Latzko, E. Cytosolic phosphofructokinase from spinach leaves: 2. The roles of magnesium and ATP (1989), Plant Physiol., 90, 1506-1512.
[Nwagwu 1985] Nwagwu, M.; Grab, D.J.; Yoi, O.M.; Hirumi, H.; Watanabe, M. Phosphofructokinase of Trypanosoma brucei: purification and properties (1985), Biochem. Soc. Trans., 13, 890-891.
[Cronin 1985] Cronin, C.N.; Tipton, K.F. Purification and regulatory properties of phosphofructokinase from Trypanosoma (Trypanozoon) brucei brucei (1985), Biochem. J., 227, 113-124.
[Starling 1982] Starling, J.A.; Allen, B.L.; Kaeini, M.R.; Payne, D.M.; Blytt, H.J.; Hofer, H.W.; Harris, B.G. Phosphofructokinase from Ascaris suum. Purification and properties (1982), J. Biol. Chem., 257, 3795-3800.
[Hofer 1982] Hofer, H.W.; Allen, B.L.; Kaeini, M.R.; Pette, D.; Harris, B.G. Phosphofructokinase from Ascaris suum. Regulatory kinetic studies and activity near physiological conditions (1982), J. Biol. Chem., 257, 3801-3806.
[Kamemoto 1986] Kamemoto, E.S.; Mansour, T.E. Phosphofructokinase in the liver fluke Fasciola hepatica. Purification and kinetic changes by phosphorylation (1986), J. Biol. Chem., 261, 4346-4351.
[Kamemoto 1987] Kamemoto, E.S.; Iltzsch, M.H.; Lan, L.; Mansour, T.E. Phosphofructokinase from Fasciola hepatica: activation by phosphorylation and other regulatory properties distinct from the mammalian enzyme (1987), Arch. Biochem. Biophys., 258, 101-111.
[Leite 1988] Leite, A.; Neto, J.A.; Leyton, J.F.; Crivellaro, O.; El-Dorry, H.A. Phosphofructokinase from bumblebee flight muscle. Molecular and catalytic properties and role of the enzyme in regulation of the fructose 6-phosphate/fructose 1,6-bisphosphate cycle (1988), J. Biol. Chem., 263, 17527-17533.
[Wegener 1986] Wegener, G.; Schmidt, H.; Leech, A.R.; Newsholme, E.A. Antagonistic effects of hexose 1,6-bisphosphates and fructose 2,6-bisphosphate on the activity of 6-phosphofructokinase purified from honey-bee flight muscle (1986), Biochem. J., 236, 925-928.
[Ui 1982] Ui, M.; Sumi, T. Phosphofructokinase from Ehrlich ascites tumor (1982), Methods Enzymol., 90, 35-38.
[Storey 1982] Storey, K.B. Phosphofructokinase from oyster adductor muscle (1982), Methods Enzymol., 90, 39-44.
[Harris 1982] Harris, b.G.; Starling, J.A.; Hofer, H.W. Phosphofructokinase from Ascaris suum muscle (1982), Methods Enzymol., 90, 44-49.
[Hofmann 1982] Hofmann, E.; Kopperschläger, G. Phosphofructokinase from yeast (1982), Methods Enzymol., 90, 49-60.
[Kotlarz 1982] Kotlarz, D.; Buc, H. Phosphofructokinases from Escherichia coli (1982), Methods Enzymol., 90, 60-70.
[Marschke 1982] Marschke, C.K.; Bernlohr, R.W. Phosphofructokinase from Bacillus licheniformis (1982), Methods Enzymol., 90, 70-77.
[Fordyce 1982] Fordyce, A.M.; Moore, C.H.; Pritchard, G.G. Phosphofructokinase from Streptococcus lactis (1982), Methods Enzymol., 90, 77-82.
[Gottschalk 1982] Gottschalk, G.; von Hugo, H. Phosphofructokinase from Clostridium pasteurianum (1982), Methods Enzymol., 90, 82-87.
[Kemp 1975a] Kemp, R.G. Phosphofructokinase from rabbit liver (1975), Methods Enzymol., 42C, 67-71.
[Kemp 1975b] Kemp, R.G. Phosphofructokinase from yeast (1975), Methods Enzymol., 42C, 71-77.
[Stellwagen 1975] Stellwagen, E.; Wilgus, H. Phosphofructokinase from rabbit skeletal muscle (1975), Methods Enzymol., 42C, 78-85.
[Carpenter 1987] Carpenter, J.F.; Crowe, L.M.; Crowe, J.H. Stabilization of phosphofructokinase with sugars during freeze-drying: characterization of enhanced protection in the presence of divalent cations (1987), Biochim. Biophys. Acta, 923, 109-115.
[McCune 1989] McCune, S.A.; Foe, L.G.; Kemp, R.G.; Jurin, R.R. Aurintricarboxylic acid is a potent inhibitor of phosphofructokinase (1989), Biochem. J., 259, 925-927.
[Kasten 1983] Kasten, T.P.; Naqui, D.; Kruep, D.; Dunaway, G.A. Purification of homogeneous rat phosphofructokinase isozymes with high specific activities (1983), Biochem. Biophys. Res. Commun., 111, 462-469.
[Khoja 1983] Khoja, S.M.; Beach, N.L.; Kellett, G.L. The isolation and characterization of phosphofructokinase from the epithelial cells of rat small intestine (1983), Biochem. J., 211, 373-379.
[Brand 1986] Brand, I.A.; Soling, H.D. Zn2+-dependent reversible inactivation of rat liver phosphofructokinase-1. Purification of the inactivating protein and characterization of the inactivation reaction (1986), J. Biol. Chem., 261, 5892-5900.
[Su 1992] Su, Y.; Storey, K.B. Phosphofructokinase from white muscle of the rainbow trout, Oncorhynchus mykiss: purification and properties (1992), Biochim. Biophys. Acta, 1160, 301-308.
[Krause 1990] Krause, U.; Wegener, G. 6-Phosphofructokinase from frog skeletal muscle: purification and properties (1990), Biochem. Soc. Trans., 18, 592-593.
[Brooks 1990] Brooks, S.P.J.; Storey, K.B. Phosphofructokinase from a vertebrate facultative anaerobe: effects of temperature and anoxia on the kinetic parameters of the purified enzyme from turtle white muscle (1990), Biochim. Biophys. Acta, 1037, 161-164.
[Brooks 1988] Brooks, S.P.J.; Storey, K.B. Purification of phosphofructokinase using transition-state analogue affinity chromatography (1988), J. Chromatogr., 455, 291-296.
[Beinhauer 1987] Beinhauer, I.; Klee, A.; Schmist, H.; Wegener, G.; Newsholme, E.A. Properties of 6-phosphofructokinase from insect flight muscle (1987), Biochem. Soc. Trans., 15, 378-379.
[Habison 1983] Habison, A.; Kubicek, C.P.; Röhr, M. Partial purification and regulatory properties of phosphofructokinase from Aspergillus niger (1983), Biochem. J., 209, 669-676.
[Welch 1981] Welch, P.; Scopes, R.K. Rapid purification and crystallization of yeast phosphofructokinase (1981), Anal. Biochem., 112, 154-157.
[Zeidan 1981] Zeidan, H.M. Purification and characterization of phosphofructokinase from Rhodotorula glutinis (1981), Biochem. Biophys. Res. Commun., 100, 681-687.
[Sapico 1969] Sapico, V.; Anderson, R.L. D-fructose 1-phosphate kinase and D-fructose 6-phosphate kinase from Aerobacter aerogenes. A comparative study of regulatory properties (1969), J. Biol. Chem., 244, 6280-6288.
[Byrnes 1994] Byrnes, M.; Zhu, X.; Younathan, E.S.; Chang, S.H. Kinetic characteristics of phosphofructokinase from Bacillus stearothermophilus: MgATP nonallosterically inhibits the enzyme (1994), Biochemistry, 33, 3424-3431.
[Uyeda 1975] Uyeda, K.; Kurooka, S. Phosphofructokinase from Clostridium pasteurianum (1975), Methods Enzymol., 42C, 86-91.
[Kemerer 1975] Kemerer, V.F.; Griffin, C.C.; Brand, L. Phosphofructokinase from Escherichia coli (1975), Methods Enzymol., 42C, 91-98.
[Massey 1975] Massey, T.; Deal, W.C. Phosphofructokinase from porcine liver and kidney and from other mammalian tissues (1975), Methods Enzymol., 42C, 99-110.
[Layzer 1975] Layzer, R.B. Phosphofructokinase from human erythrocytes (1975), Methods Enzymol., 42C, 110-115.
[Deville-Bonne 1990] Deville-Bonne, D.; Bourgain, F.; Garel, J.R. pH Dependence of the kinetic properties of allosteric phosphofructokinase from Escherichia coli (1990), Biochemistry, 30, 5750-5754.
[Zheng 1992] Zheng, R.L.; Kemp, R.G. The mechanism of ATP inhibition of wild type and mutant phosphofructo-1-kinase from Escherichia coli (1992), J. Biol. Chem., 267, 23640-23645.
[Kruger 1989] Kruger, N.J. Effects of temperature on the kinetic properties of phosphofructokinase from Escherichia coli (1989), Biochem. Soc. Trans., 17, 760-761.
[Shirakihara 1988] Shirakihara, Y.; Evans, P.R. Crystal structure of the complex of phosphofructokinase from Escherichia coli with its reaction products (1988), J. Mol. Biol., 204, 973-994.
[Rypniewski 1989] Rypniewski, W.R.; Evans, P.R. Crystal structure of unliganded phosphofructokinase from Escherichia coli (1989), J. Mol. Biol., 207, 805-821.
[Simon 1981] Simon, W.A.; Hofer, H.W. Phosphofructokinases from Lactobacteriaceae. II. Purification and properties of phosphofructokinase from Streptococcus thermophilus (1981), Biochim. Biophys. Acta, 661, 158-163.
[Baumann 1975] Baumann, L.; Baumann, P. Catabolism of D-fructose and D-ribose by Pseudomonas doudoroffii. II. Properties of 1-phosphofructokinase and 6-phosphofructokinase (1975), Arch. Microbiol., 105, 241-248.
[Zhu 1995] Zhu, X.; Byrnes, M.; Nelson, J.W.; Chang, S.H. Role of glycine 212 in the allosteric behavior of phosphofructokinase from Bacillus stearothermophilus (1995), Biochemistry, 34, 2560-2565.
[Durante 1995] Durante, P.; Raleigh, X.; Gomez, M.E.; Campos, G.; Ryder, E. Isozyme analysis of human normal polymorphonuclear leukocyte phosphofructokinase (1995), Biochem. Biophys. Res. Commun., 216, 898-905.
[Bar 1997] Bar, J.; Schellenberger, W.; Kopperschlager, G. Purification and characterization of phosphofructokinase from the yeast Kluyveromyces lactis (1997), Yeast, 13, 1309-1317.
[Estevez 1997] Estevez, A.M.; Martinez-Costa, O.H.; Sanchez, V.; Aragon, J.J. Cloning, sequencing and developmental expression of phosphofructokinase from Dictyostelium discoideum (1997), Eur. J. Biochem., 243, 442-451.
[Van Praag 1999] Van Praag, E.; Zehavi, U.; Goren, R. Kinetic properties of ATP-dependent phosphofructokinase from grapefruit juice sacs: effect of TCA cycle intermediates (1999), Biochem. Mol. Biol. Int., 47, 749-756.
[Gunasekera 1999] Gunasekera, D.; Kemp, R.G. Cloning, sequencing, expression, and purification of the C isozyme of mouse phosphofructokinase (1999), Protein Expr. Purif., 16, 448-453.
[Hansen 2000] Hansen, T.; Schonheit, P. Purification and properties of the first-identified, archaeal, ATP-dependent 6-phosphofructokinase, an extremely thermophilic non-allosteric enzyme, from the hyperthermophile Desulfurococcus amylolyticus (2000), Arch. Microbiol., 173, 103-109.
[Ding 2001] Ding, Y.H.R.; Ronimus, R.S.; Morgan, H.W. Thermotoga maritima phosphofructokinases: expression and characterization of two unique enzymes (2001), J. Bacteriol., 183, 791-794.
[Alves 2001] Alves, A.M.; Euverink, G.J.; Santos, H.; Dijkhuizen, L. Different physiological roles of ATP- and PP(i)-dependent phosphofructokinase isoenzymes in the methylotrophic actinomycete Amycolatopsis methanolica (2001), J. Bacteriol., 183, 7231-7240.
[Hansen 2001] Hansen, T.; Schonheit, P. Sequence, expression, and characterization of the first archaeal ATP-dependent 6-phosphofructokinase, a non-allosteric enzyme related to the phosphofructokinase-B sugar kinase family, from the hyperthermophilic crenarchaeote Aeropyrum pernix (2001), Arch. Microbiol., 177, 62-69.
[Kirchberger 2002] Kirchberger, J.; Bar, J.; Schellenberger, W.; Dihazi, H.; Kopperschlager, G. 6-phosphofructokinase from Pichia pastoris: purification, kinetic and molecular characterization of the enzyme (2002), Yeast, 19, 933-947.
[Hansen 2002] Hansen, T.; Musfeldt, M.; Schonheit, P. ATP-dependent 6-phosphofructokinase from the hyperthermophilic bacterium Thermotoga maritima: characterization of an extremely thermophilic, allosterically regulated enzyme (2002), Arch. Microbiol., 177, 401-409.
[Turner 2003] Turner, W.L.; Plaxton, W.C. Purification and characterization of pyrophosphate- and ATP-dependent phosphofructokinases from banana fruit (2003), Planta, 217, 113-121.
[Wang 1999] Wang, X.; Kemp, R.G. Identification of residues of Escherichia coli phosphofructokinase that contribute to nucleotide binding and specificity (1999), Biochemistry, 38, 4313-4318.
[Reuter 2000] Reuter, R.; Naumann, M.; Bar, J.; Haferburg, D.; Kopperschlager, G. Purification, molecular and kinetic characterization of phosphofructokinase-1 from the yeast Schizosaccharomyces pombe: evidence for an unusual subunit composition (2000), Yeast, 16, 1273-1285.
[Nicolau 2000] Nicolau, J.; Souza, D.N.; Nunez-Burgos, G. Regulation of phosphofructokinase-1 on submandibular salivary glands of rats after isoproterenol administration (2000), Arch. Physiol. Biochem., 108, 437-443.
[Andersen 2001] Andersen, H.W.; Solem, C.; Hammer, K.; Jensen, P.R. Twofold reduction of phosphofructokinase activity in Lactococcus lactis results in strong decreases in growth rate and in glycolytic flux (2001), J. Bacteriol., 183, 3458-3467.
[Wang 2001] Wang, X.; Kemp, R.G. Reaction path of phosphofructo-1-kinase is altered by mutagenesis and alternative substrates (2001), Biochemistry, 40, 3938-3942.
[Banerjee 1986] Banerjee, P.C. Accumulation of fructose 1,6-bisphosphate in mutant cells of mucoid Pseudomonas aeruginosa as an evidence of phosphofructokinase activity (1986), Arch. Microbiol., 144, 405-407.
[Zancan 2007] Zancan, P.; Rosas, A.O.; Marcondes, M.C.; Marinho-Carvalho, M.M.; Sola-Penna, M. Clotrimazole inhibits and modulates heterologous association of the key glycolytic enzyme 6-phosphofructo-1-kinase (2007), Biochem. Pharmacol., 73, 1520-1527.
[Simpfendoerfer 2006] Simpfendoerfer, R.W.; Oelckers, K.B.; Lopez, D.A. Phosphofructokinase from muscle of the marine giant barnacle Austromegabalanus psittacus: Kinetic characterization and effect of in vitro phosphorylation (2006), Comp. Biochem. Physiol. C, 142C, 382-389.
[Winkler 2007] Winkler, C.; Delvos, B.; Martin, W.; Henze, K. Purification, microsequencing and cloning of spinach ATP-dependent phosphofructokinase link sequence and function for the plant enzyme (2007), FEBS J., 274, 429-438.
[Barcena 2007] Barcena, M.; Radermacher, M.; Baer, J.; Kopperschlaeger, G.; Ruiz, T. The structure of the ATP-bound state of S. cerevisiae phosphofructokinase determined by cryo-electron microscopy (2007), J. Struct. Biol., 159, 135-143.
[Richard 2007] Richard, A.M.; Webb, D.L.; Goodman, J.M.; Schultz, V.; Flanagan, J.N.; Getty-Kaushik, L.; Deeney, J.T.; Yaney, G.C.; Dunaway, G.A.; Berggren, P.O.; Tornheim, K. Tissue-dependent loss of phosphofructokinase-M in mice with interrupted activity of the distal promoter: impairment in insulin secretion (2007), Am. J. Physiol. Endocrinol. Metab., 293, E794-E801.
[Borodina 2008] Borodina, I.; Siebring, J.; Zhang, J.; Smith, C.P.; van Keulen, G.; Dijkhuizen, L.; Nielsen, J. Antibiotic overproduction in Streptomyces coelicolor A3 2 mediated by phosphofructokinase deletion (2008), J. Biol. Chem., 283, 25186-25199.
[Marinho-Carvalho 2009] Marinho-Carvalho, M.M.; Costa-Mattos, P.V.; Spitz, G.A.; Zancan, P.; Sola-Penna, M. Calmodulin upregulates skeletal muscle 6-phosphofructo-1-kinase reversing the inhibitory effects of allosteric modulators (2009), Biochim. Biophys. Acta, 1794, 1175-1180.
[Nakamura 2010] Nakamura, N.; Mori, C.; Eddy, E.M. Molecular complex of three testis-specific isozymes associated with the mouse sperm fibrous sheath: Hexokinase 1 (HK1S), phosphofructokinase M (PFKMS), and glutathione-S-transferase, mu class, 5 (GSTM5) (2010), Biol. Reprod., 82, 504-515.
[Mediavilla 2008] Mediavilla, D.; Meton, I.; Baanante, I.V. Purification and kinetic characterization of 6-phosphofructo-1-kinase from the liver of gilthead sea bream (Sparus aurata) (2008), J. Biochem., 144, 235-244.
[Capuder 2009] Capuder, M.; Solar, T.; Bencina, M.; Legisa, M. Highly active, citrate inhibition resistant form of Aspergillus niger 6-phosphofructo-1-kinase encoded by a modified pfkA gene (2009), J. Biotechnol., 144, 51-57.
[Russell 2009] Russell, P.; Williams, A.; Marquez, K.; Hua, T.; Ehya, F.; Hardamon, C.; Tallman, T.; Valdez, P. Effect of ammonium, sodium, and potassium ions on rabbit muscle phosphofructokinase-1 and adenylate kinase activities (2009), J. Enzyme Inhib. Med. Chem., 24, 930-936.
[Garcia 2009] Garcia, M.; Pujol, A.; Ruzo, A.; Riu, E.; Ruberte, J.; Arbos, A.; Serafin, A.; Albella, B.; Feliu, J.E.; Bosch, F. Phosphofructo-1-kinase deficiency leads to a severe cardiac and hematological disorder in addition to skeletal muscle glycogenosis (2009), PLoS Genet., 5, e1000615.
[Rivas-Pardo 2011] Rivas-Pardo, J.; Caniuguir, A.; Wilson, C.; Babul, J.; Guixe, V. Divalent metal cation requirements of phosphofructokinase-2 from E. coli. Evidence for a high affinity binding site for Mn2+ (2011), Arch. Biochem. Biophys., 505, 60-66.
[Brueser 2012a] Brueser, A.; Kirchberger, J.; Schoeneberg, T. Altered allosteric regulation of muscle 6-phosphofructokinase causes Tarui disease (2012), Biochem. Biophys. Res. Commun., 427, 133-137.
[Martinez-Costa 2012] Martinez-Costa, O.; Sanchez, V.; Lázaro, A.; Hernandez, E.; Tornheim, K.; Aragon, J. Distinct functional roles of the two terminal halves of eukaryotic phosphofructokinase (2012), Biochem. J., 445, 213-218.
[Mosser 2012] Mosser, R.; Reddy, M.; Bruning, J.; Sacchettini, J.; Reinhart, G. Structure of the apo form of Bacillus stearothermophilus phosphofructokinase (2012), Biochemistry, 51, 769-775.
[Walker 2012] Walker, L.R.; Simcock, D.C.; Pedley, K.C.; Simpson, H.V.; Brown, S. The kinetics and regulation of phosphofructokinase from Teladorsagia circumcincta (2012), Exp. Parasitol., 130, 348-353.
[Jenkins 2011] Jenkins, C.M.; Yang, J.; Sims, H.F.; Gross, R.W. Reversible high affinity inhibition of phosphofructokinase-1 by acyl-CoA: a mechanism integrating glycolytic flux with lipid metabolism (2011), J. Biol. Chem., 286, 11937-11950.
[Cabrera 2011] Cabrera, R.; Baez, M.; Pereira, H.M.; Caniuguir, A.; Garratt, R.C.; Babul, J. The crystal complex of phosphofructokinase-2 of Escherichia coli with fructose-6-phosphate: Kinetic and structural analysis of the allosteric ATP inhibition (2011), J. Biol. Chem., 286, 5774-5783.
[Brueser 2012b] Brueser, A.; Kirchberger, J.; Kloos, M.; Straeter, N.; Schoeneberg, T. Functional linkage of adenine nucleotide binding sites in mammalian muscle 6-phosphofructokinase (2012), J. Biol. Chem., 287, 17546-17553.
[Russell 2010] Russell, P.; Williams, A.; Abbott, A.; Chadwick, J.; Ehya, F.; Flores, R.; Hardamon, C. Effect of lithium salts on lactate dehydrogenase, adenylate kinase, and 1-phosphofructokinase activities (2010), J. Enzyme Inhib. Med. Chem., 25, 551-556.
[Banaszak 2011] Banaszak, K.; Mechin, I.; Obmolova, G.; Oldham, M.; Chang, S.H.; Ruiz, T.; Radermacher, M.; Kopperschlaeger, G.; Rypniewski, W. The crystal structures of eukaryotic phosphofructokinases from bakers yeast and rabbit skeletal muscle (2011), J. Mol. Biol., 407, 284-297.
[Phong 2013] Phong, W.; Lin, W.; Rao, S.; Dick, T.; Alonso, S.; Pethe, K. Characterization of phosphofructokinase activity in Mycobacterium tuberculosis reveals that a functional glycolytic carbon flow is necessary to limit the accumulation of toxic metabolic intermediates under hypoxia (2013), PLoS ONE, 8, e56037.
[Ronimus 2001] Ronimus, R.S.; Kawarabayasi, Y.; Kikuchi, H.; Morgan, H.W. Cloning, expression and characterisation of a Family B ATP-dependent phosphofructokinase activity from the hyperthermophilic crenarachaeon Aeropyrum pernix (2001), FEMS Microbiol. Lett., 202, 85-90.
[Yu 1994] Yu, J.P.; Ladapo, J.; Whitman, W.B. Pathway of glycogen metabolism in Methanococcus maripaludis (1994), J. Bacteriol., 176, 325-332.
[Kloos 2015] Kloos, M.; Brueser, A.; Kirchberger, J.; Schoeneberg, T.; Straeter, N. Crystal structure of human platelet phosphofructokinase-1 locked in an activated conformation (2015), Biochem. J., 469, 421-432.
[McGresham 2014] McGresham, M.S.; Lovingshimer, M.; Reinhart, G.D. Allosteric regulation in phosphofructokinase from the extreme thermophile Thermus thermophilus (2014), Biochemistry, 53, 270-278.
[Le 2017] Le, S.B.; Heggeset, T.M.B.; Haugen, T.; Naerdal, I.; Brautaset, T. 6-Phosphofructokinase and ribulose-5-phosphate 3-epimerase in methylotrophic Bacillus methanolicus ribulose monophosphate cycle (2017), Appl. Microbiol. Biotechnol., 101, 4185-4200 .
[Zheng 2017] Zheng, L.; Liu, M.; Sun, J.; Wu, B.; He, B. Sodium ions activated phosphofructokinase leading to enhanced D-lactic acid production by Sporolactobacillus inulinus using sodium hydroxide as a neutralizing agent (2017), Appl. Microbiol. Biotechnol., 101, 3677-3687 .
[Fernandes 2019] Fernandes, P.; Kinkead, J.; McNae, I.; Bringaud, F.; Michels, P.; Walkinshaw, M. The kinetic characteristics of human and trypanosomatid phosphofructokinases for the reverse reaction (2019), Biochem. J., 476, 179-191 .
[Cota-Ruiz 2016] Cota-Ruiz, K.; Leyva-Carrillo, L.; Peregrino-Uriarte, A.B.; Valenzuela-Soto, E.M.; Gollas-Galvan, T.; Gomez-Jimenez, S.; Hernandez, J.; Yepiz-Plascencia, G. Role of HIF-1 on phosphofructokinase and fructose 1,6-bisphosphatase expression during hypoxia in the white shrimp Litopenaeus vannamei (2016), Comp. Biochem. Physiol. A, 198, 1-7 .
[Bhise 2020] Bhise, S.; Rao, J.; Hegde, M.; Katyare, S. Type 2 diabetes differentially affects the substrate saturation kinetic attributes of erythrocyte hexokinase and phosphofructokinase (2020), FEBS Lett., 594, 240-250 .
[Lee 2020] Lee, J.; Shao, F.; Ling, J.; Lu, S.; Liu, R.; Du, L.; Chung, J.; Koh, S.; Leem, S.; Shao, J.; Xing, D.; An, Z.; Lu, Z. Phosphofructokinase 1 platelet isoform promotes beta-catenin transactivation for tumor development (2020), Front. Oncol., 10, 211 .
[Kanai 2019a] Kanai, S.; Shimada, T.; Narita, T.; Okabayashi, K. Regulation of canine skeletal muscle phosphofructokinase-1 by adenine nucleotides (2019), Int. J. Appl. Res. Vet. Med., 17, 10-16 .
[Koendjbiharie 2020] Koendjbiharie, J.G.; Hon, S.; Pabst, M.; Hooftman, R.; Stevenson, D.M.; Cui, J.; Amador-Noguez, D.; Lynd, L.R.; Olson, D.G.; van Kranenburg, R. The pentose phosphate pathway of cellulolytic clostridia relies on 6-phosphofructokinase instead of transaldolase (2020), J. Biol. Chem., 295, 1867-1878 .
[Shakir 2020] Shakir, N.; Bibi, T.; Aslam, M.; Rashid, N. Biochemical characterization of a highly active ADP-dependent phosphofructokinase from Thermococcus kodakarensis (2020), J. Biosci. Bioeng., 129, 6-15 .
[Webb 2017] Webb, B.A.; Dosey, A.M.; Wittmann, T.; Kollman, J.M.; Barber, D.L. The glycolytic enzyme phosphofructokinase-1 assembles into filaments (2017), J. Cell Biol., 216, 2305-2313 .
[Kanai 2019c] Kanai, S.; Shimada, T.; Narita, T.; Okabayashi, K. Phosphofructokinase-1 subunit composition and activity in the skeletal muscle, liver, and brain of dogs (2019), J. Vet. Med. Sci., 81, 712-716 .
[Zhang 2016] Zhang, F.; Qian, X.; Qin, C.; Lin, Y.; Wu, H.; Chang, L.; Luo, C.; Zhu, D. Phosphofructokinase-1 negatively regulates neurogenesis from neural stem cells (2016), Neurosci. Bull., 32, 205-216 .